Ortholog: N-carbamoylputrescine amidase
KEGG ortholog K12251
Symbol: aguB
EC: 3.5.1.53

[Reactions catalysed]
- N-Carbamoylputrescine + H2O <=> Putrescine + CO2 + Ammonia (R01152)

[Pathways]
- Arginine and proline metabolism (map00330)
- Metabolic pathways (map01100)
- Biosynthesis of secondary metabolites (map01110)

[Functional classification]
- Enzymes > 3. Hydrolases > 3.5  Acting on carbon-nitrogen bonds, other than peptide bonds > 3.5.1  In linear amides > 3.5.1.53  N-carbamoylputrescine amidase

[Genes in model organisms]
- Arabidopsis thaliana (thale cress): NLP1
- Oryza sativa japonica (Japanese rice): B1136H02.7
- Pseudomonas aeruginosa PAO1: aguB

[Cross-references]
- COG: COG0388
- GO: 0050126

[References]
- Nakada Y et al. Molecular characterization and regulation of the aguBA operon, responsible for agmatine utilization in Pseudomonas aeruginosa PAO1. J Bacteriol 183:6517-24 (2001) doi:10.1128/JB.183.22.6517-6524.2001
